Reaction pattern (SMIRKS) and its reactant and product patterns
[#8]([H])-c1[c:2][n:7][c:9]2[c:13][c:12][c:11][c:10][c:8]2[c:1]1=[O:14]
[#8-]-[#6:1](=[O:14])-[c:8]1[c:10][c:11][c:12][c:13][c:9]1-[#7:7]-[#6:2]=O

Rule Quinolin-3,4-diol derivative > N-Acetylanthranilate derivative: [#8]([H])-c1[c:2][n:7][c:9]2[c:13][c:12][c:11][c:10][c:8]2[c:1]1=[O:14]>>[#8-]-[#6:1](=[O:14])-[c:8]1[c:10][c:11][c:12][c:13][c:9]1-[#7:7]-[#6:2]=O